MNXR131750: Butyrate Coenzyme A Ligase

Reaction: nonanoyl-CoA + diphosphate + AMP = nonanoate + ATP + CoA
Mass and charge balanced.
Compounds:
- nonanoyl-CoA (MNXM1104669; chebi:76291), C30H48N7O17P3S, charge -4, SMILES CCCCCCCCC(=O)SCCNC(=O)CCNC(=O)[C@H](O)C(C)(C)COP(=O)([O-])OP(=O)([O-])OC[C@H]1O[C@@H](N2C=NC3=C2N=CN=C3N)[C@H](O)[C@@H]1OP(=O)([O-])[O-]
- diphosphate (MNXM11; chebi:33019), HO7P2, charge -3, SMILES [H]OP(=O)([O-])OP(=O)([O-])[O-]
- AMP (MNXM728294; chebi:456215), C10H12N5O7P, charge -2, SMILES NC1=NC=NC2=C1N=CN2[C@@H]1O[C@H](COP(=O)([O-])[O-])[C@@H](O)[C@H]1O
- nonanoate (MNXM12480; chebi:32361), C9H17O2, charge -1, SMILES CCCCCCCCC(=O)[O-]
- ATP (MNXM3; chebi:30616), C10H12N5O13P3, charge -4, SMILES NC1=NC=NC2=C1N=CN2[C@@H]1O[C@H](COP(=O)([O-])OP(=O)([O-])OP(=O)([O-])[O-])[C@@H](O)[C@H]1O
- CoA (MNXM727276; chebi:57287), C21H32N7O16P3S, charge -4, SMILES CC(C)(COP(=O)([O-])OP(=O)([O-])OC[C@H]1O[C@@H](N2C=NC3=C2N=CN=C3N)[C@H](O)[C@@H]1OP(=O)([O-])[O-])[C@@H](O)C(=O)NCCC(=O)NCCS
EC numbers: 6.2.1; 6.2.1.3 (long-chain-fatty-acid--CoA ligase)

The same reaction in each source database:
- BiGG HMR_0177 (Butyrate Coenzyme A Ligase): AMP C10H12N5O7P + Diphosphate + Nonanoyl Coenzyme A = ATP C10H12N5O13P3 + Coenzyme A + Nonanoate
- Rhea 54952: nonanoate + ATP + CoA = nonanoyl-CoA + AMP + diphosphate
- SABIO-RK 13101: ATP + Coenzyme A + Nonanoate = Diphosphate + AMP + Nonanoyl-CoA
- VMH HMR_0177: ATP + Coenzyme A + nonanoate => AMP + Diphosphate + Nonanoyl-CoA
